VMA4 (SGD:S000005859)
GO-CAM causal activity model. Organism: Saccharomyces cerevisiae S288C.

Annotated activities:
- VMA4 acts in vacuolar acidification [PMID 9442887]
- VMA4 has proton-transporting ATPase activity, rotational mechanism [PMID 9442887]
Other statements:
- VMA4 (located in fungal-type vacuole membrane) [PMID 26928762]
- VMA4 (part of vacuolar proton-transporting V-type ATPase, V1 domain) [PMID 16774922]